Complement system pathways activity in response to IV
Complement system activation in wild boar (Sus scrofa) following parenteral administration of heat-inactivated Mycobacterium bovis. Margarita Villar, et al. Front Vet Sci. 2025 Nov 19;12(NA). PMC12673616, F7

Overview of complement system pathways activity in response to IV. All complement components in classical, lectin, and alternative immune pathways were identified in wild boar serum proteomics analysis and shown in simplified pathways with representation differences in response to IV treatment (Log2 fold-change FC). Positive effects are shown with arrows, and negative effects by arrows with a cross. The final result by integrating all pathways is summarized as the immune response, cell lysis, and complementing antibody-mediated protection

Text mining of the figure suggests these Homo sapiens genes: GAL, C1R, C3, C2, C4A, C6, C5
